CDK2AP2 (cyclin-dependent kinase 2 associated protein 2)
Signalling relations curated in SPIKE. Organism: Homo sapiens.

Interacts with: CDK2AP1 (IP) [PMID 16189514]; WARS1 (IP) [PMID 16169070]; EIF2AK3 (Y2H) [PMID 16169070]